DEAFNESS, AUTOSOMAL RECESSIVE 4, WITH ENLARGED VESTIBULAR AQUEDUCT
Organism: Homo sapiens
Source: DisGeNet, disease

Members (3):
FOXI1, KCNJ10, SLC26A4